Relations of Homo sapiens NKAPL in Comparative Toxicogenomics Database, through Pathway Commons

NKAPL is affected by aflatoxin B1 [PMID 27153756]; benzo[a]pyrene [PMID 27901495]; bisphenol A [PMID 31601247]; fulvestrant [PMID 31601247]; sodium arsenite [PMID 25879800]; valproic acid [PMID 28001369, 29154799].